Caption: Signaling pathway underlying the effects of H2S donor on CaMKII. Opening of mPTP induced by activated CaMKII results in mitochondrial dysfunction and apoptosis of myocardium in heart failure. H2S donor could release H2S in myocardium. The S-sulfhydration of CaMKII at cysteine-6 by H2S could restore the CaMKII activity and mitochondria dysfunction, to decrease apoptosis and oxidative stress in heart failure.
Paper: Amelioration of mitochondrial dysfunction in heart failure through S-sulfhydration of Ca2+/calmodulin-dependent protein kinase II. Dan Wu, et al. Redox Biol. 2018 Oct;19:250-262. PMC6128039, F9
Pathway figure: Signaling pathway underlying the effects of H2S donor on CaMKII
